Regulon: CAP1 regulon
Species: Candida auris B8441
Database: YEASTRACT+
Systematic name: B9J08_005344
Targets: 1 genes: 0 with DNA binding evidence, 1 with expression evidence, 0 with both
Sign: positive means that the factor raises the gene's expression

RT-qPCR - TF overexpression (indirect evidence; PMID 37493629). Strain AR-390. Condition: Grown in YPD at 30°C to mid-phase. Genes positively regulated (1):
MDR1
